Reaction: chlorophyllide a (MNXM1108183) + NADP(+) (MNXM5) = Photon (417 to 472 nm, indigo/blue) (MNXM145796) + monovinyl protochlorophyllide a (MNXM158130) + NADPH (MNXM738702)
Not balanced or not checked.

The same reaction in each source database:
- ModelSEED: NADPH + monovinyl protochlorophyllide a + photon (417 to 472 nm, indigo/blue) = NADP + Chlorophyllide

Names: protochlorophyllide oxidoreductase (light-dependent, 450 nm); R_PCHLD450OR

Source identifiers: ModelSEED rxn35405
MetaNetX MNXR180937
